Organism: Clostridium perfringens (strain ATCC 13124 / DSM 756 / JCM 1290 / NCIMB 6125 / NCTC 8237 / Type A)

Member: Cobyric acid synthase, gene cobQ (CPF_1300), UniProt Q0TRJ4
  Function: Catalyzes amidations at positions B, D, E, and G on adenosylcobyrinic A,C-diamide. NH(2) groups are provided by glutamine, and one molecule of ATP is hydrogenolyzed for each amidation.
  Evidence for the pathway: by sequence model

Sub-pathway: cob(II)yrinate a,c-diamide from sirohydrochlorin (anaerobic route)
Step 6 of 10: Cobalt-precorrin-5B C(1)-methyltransferase, gene cbiD (CPF_1434), UniProt Q0TR61, EC 2.1.1.195
  Co-precorrin-5B + S-adenosyl-L-methionine = Co-precorrin-6A + S-adenosyl-L-homocysteine [RHEA:26285]
  Function: Catalyzes the methylation of C-1 in cobalt-precorrin-5B to form cobalt-precorrin-6A.
  Evidence for the pathway: by sequence model

Sub-pathway: adenosylcobalamin from cob(II)yrinate a,c-diamide
Step 7 of 7: Adenosylcobinamide-GDP ribazoletransferase, gene cobS (CPF_1291), UniProt Q0TRK3, EC 2.7.8.26
  alpha-ribazole + adenosylcob(III)inamide-GDP = adenosylcob(III)alamin + GMP + H(+) [RHEA:16049]
  alpha-ribazole 5'-phosphate + adenosylcob(III)inamide-GDP = adenosylcob(III)alamin 5'-phosphate + GMP + H(+) [RHEA:23560]
  Cofactors: Mg(2+)
  Location: Cell membrane; Multi-pass membrane protein
  Function: Joins adenosylcobinamide-GDP and alpha-ribazole to generate adenosylcobalamin (Ado-cobalamin). Also synthesizes adenosylcobalamin 5'-phosphate from adenosylcobinamide-GDP and alpha-ribazole 5'-phosphate.
  Evidence for the pathway: by sequence model

Pathway: adenosylcobalamin biosynthesis (cofactor biosynthesis) in Clostridium perfringens (strain ATCC 13124 / DSM 756 / JCM 1290 / NCIMB 6125 / NCTC 8237 / Type A).
